(5Z)-5-(2-methylpropylidene)-3-[(2E,6R,8E,10E,12E)-6,8,10,12-tetramethyltetradeca-2,8,10,12-tetraenoyl]-2,5-dihydro-1H-pyrrol-2-one (cpd39391) in ModelSEED biochemistry

formula C26H37NO2, charge 0; SMILES C/C=C(C)/C=C(C)/C=C(\C)C[C@H](C)CC/C=C/C(=O)C1=C/C(=C/C(C)C)NC1=O; InChIKey OGOOQDHSWFFUNL-PIUTVPOOSA-N

ChEBI 169932

Formed in:
- O2 + (3Z)-3-[(2E,6R,8E,10E,12E)-1-hydroxy-6,8,10,12-tetramethyltetradeca-2,8,10,12-tetraen-1-ylidene]-5-(2-methylpropyl)-2,3-dihydro-1H-pyrrol-2-one => H2O2 + (5Z)-5-(2-methylpropylidene)-3-[(2E,6R,8E,10E,12E)-6,8,10,12-tetramethyltetradeca-2,8,10,12-tetraenoyl]-2,5-dihydro-1H-pyrrol-2-one (rxn56282)
Consumed in:
- (5Z)-5-(2-methylpropylidene)-3-[(2E,6R,8E,10E,12E)-6,8,10,12-tetramethyltetradeca-2,8,10,12-tetraenoyl]-2,5-dihydro-1H-pyrrol-2-one => myceliothermophin E (rxn56286)